Reaction catalysed:
- siroheme + 2 H(+) = sirohydrochlorin + Fe(2+)
Rhea reactions: siroheme + 2 H(+) = sirohydrochlorin + Fe(2+) (RHEA:24360)
Cofactors recorded on its proteins: [4Fe-4S] cluster (1)
Pathways recorded on its proteins:
- Porphyrin-containing compound metabolism; siroheme biosynthesis; siroheme from sirohydrochlorin (148)
- Porphyrin-containing compound metabolism; siroheme biosynthesis; sirohydrochlorin from precorrin-2 (144)
- Cofactor biosynthesis; adenosylcobalamin biosynthesis; sirohydrochlorin from precorrin-2 (142)
- Cofactor biosynthesis; adenosylcobalamin biosynthesis; precorrin-2 from uroporphyrinogen III (141)
- Porphyrin-containing compound metabolism; siroheme biosynthesis; precorrin-2 from uroporphyrinogen III (141)
- Cofactor biosynthesis; adenosylcobalamin biosynthesis; cob(II)yrinate a,c-diamide from sirohydrochlorin (anaerobic route) (1)
- Porphyrin-containing compound metabolism; protoporphyrin-IX biosynthesis; 5-aminolevulinate from L-glutamyl-tRNA(Glu) (1)

Swiss-Prot proteins (149 in 135 organisms):
- Acinetobacter baylyi (strain ATCC 33305 / BD413 / ADP1): cysG (Q6F8G6)
- Actinobacillus pleuropneumoniae serotype 3 (strain JL03): cysG (B0BTC2)
- Actinobacillus pleuropneumoniae serotype 7 (strain AP76): cysG (B3GZA0)
- Actinobacillus succinogenes (strain ATCC 55618 / DSM 22257 / CCUG 43843 / 130Z): cysG (A6VPZ6)
- Aeromonas hydrophila subsp. hydrophila (strain ATCC 7966 / DSM 30187 / BCRC 13018 / CCUG 14551 / JCM 1027 / KCTC 2358 / NCIMB 9240 / NCTC 8049): cysG1 (A0KLD7), cysG2 (A0KP37), cysG3 (A0KQJ4)
- Aeromonas salmonicida (strain A449): cysG1 (A4SHL4), cysG2 (A4SRH0)
- Alcanivorax borkumensis (strain ATCC 700651 / DSM 11573 / NCIMB 13689 / SK2): cysG (Q0VQ05)
- Alkalilimnicola ehrlichii (strain ATCC BAA-1101 / DSM 17681 / MLHE-1): cysG (Q0A812)
- Arabidopsis thaliana (Mouse-ear cress): SIRB (Q84JH7)
- Azotobacter vinelandii (strain DJ / ATCC BAA-1303): cysG (C1DKY7)
- Bacillus subtilis (strain 168): sirB (O34632)
- Baumannia cicadellinicola subsp. Homalodisca coagulata: cysG (Q1LTP4)
- Blochmanniella floridana: cysG (Q7VQG9)
- Blochmanniella pennsylvanica (strain BPEN): cysG (Q493N1)
- Bordetella avium (strain 197N): cysG (Q2KWB0)
- Bordetella bronchiseptica (strain ATCC BAA-588 / NCTC 13252 / RB50) (Alcaligenes bronchisepticus): cysG (Q7WMM4)
- Bordetella parapertussis (strain 12822 / ATCC BAA-587 / NCTC 13253): cysG (Q7WB57)
- Bordetella pertussis (strain Tohama I / ATCC BAA-589 / NCTC 13251): cysG (Q7VZ77)
- Bordetella petrii (strain ATCC BAA-461 / DSM 12804 / CCUG 43448 / CIP 107267 / Se-1111R): cysG (A9HZV6)
- Buchnera aphidicola subsp. Acyrthosiphon pisum (strain APS) (Acyrthosiphon pisum symbiotic bacterium): cysG (P57500)
- Chromobacterium violaceum (strain ATCC 12472 / DSM 30191 / JCM 1249 / CCUG 213 / NBRC 12614 / NCIMB 9131 / NCTC 9757 / MK): cysG (Q7NZV7)
- Citrobacter koseri (strain ATCC BAA-895 / CDC 4225-83 / SGSC4696): cysG (A8AQS4)
- Cronobacter sakazakii (strain ATCC BAA-894) (Enterobacter sakazakii): cysG1 (A7MJ67), cysG2 (A7MKK9)
- Ectopseudomonas mendocina (strain ymp) (Pseudomonas mendocina): cysG (A4XUX3)
- Edwardsiella ictaluri (strain 93-146): cysG (C5BGP8)
- Enterobacter sp. (strain 638): cysG (A4WFH1)
- Escherichia coli (strain 55989 / EAEC): cysG (B7L4P2)
- Escherichia coli (strain ATCC 8739 / DSM 1576 / NBRC 3972 / NCIMB 8545 / WDCM 00012 / Crooks): cysG (B1IP96)
- Escherichia coli (strain K12 / DH10B): cysG (B1X716)
- Escherichia coli (strain K12 / MC4100 / BW2952): cysG (C4ZUM4)
- Escherichia coli (strain K12): cysG (P0AEA8)
- Escherichia coli (strain SE11): cysG (B6I2S7)
- Escherichia coli (strain SMS-3-5 / SECEC): cysG (B1LHG9)
- Escherichia coli (strain UTI89 / UPEC): cysG (Q1R5R3)
- Escherichia coli O127:H6 (strain E2348/69 / EPEC): cysG (B7UK79)
- Escherichia coli O139:H28 (strain E24377A / ETEC): cysG (A7ZSP4)
- Escherichia coli O157:H7: cysG (P0AEA9)
- Escherichia coli O157:H7 (strain EC4115 / EHEC): cysG (B5YTS6)
- Escherichia coli O17:K52:H18 (strain UMN026 / ExPEC): cysG (B7NDX8)
- Escherichia coli O1:K1 / APEC: cysG (A1AGQ2)
- Escherichia coli O45:K1 (strain S88 / ExPEC): cysG (B7MCY5)
- Escherichia coli O6:H1 (strain CFT073 / ATCC 700928 / UPEC): cysG (Q8FCW8)
- Escherichia coli O6:K15:H31 (strain 536 / UPEC): cysG (Q0TC92)
- Escherichia coli O7:K1 (strain IAI39 / ExPEC): cysG (B7NMD7)
- Escherichia coli O8 (strain IAI1): cysG (B7M1S1)
- Escherichia coli O81 (strain ED1a): cysG (B7N1F1)
- Escherichia coli O9:H4 (strain HS): cysG (A8A5H5)
- Escherichia fergusonii (strain ATCC 35469 / DSM 13698 / CCUG 18766 / IAM 14443 / JCM 21226 / LMG 7866 / NBRC 102419 / NCTC 12128 / CDC 0568-73): cysG (B7LS75)
- Gluconacetobacter diazotrophicus (strain ATCC 49037 / DSM 5601 / CCUG 37298 / CIP 103539 / LMG 7603 / PAl5): cysG (A9H259)
- Gluconobacter oxydans (strain 621H) (Gluconobacter suboxydans): cysG (Q5FP95)
- Hahella chejuensis (strain KCTC 2396): cysG (Q2SJB7)
- Halorhodospira halophila (strain DSM 244 / SL1) (Ectothiorhodospira halophila (strain DSM 244 / SL1)): cysG1 (A1WWP8), cysG2 (A1WYD5)
- Hydrogenovibrio crunogenus (strain DSM 25203 / XCL-2) (Thiomicrospira crunogena): cysG (Q31GG8)
- Klebsiella pneumoniae subsp. pneumoniae (strain ATCC 700721 / MGH 78578): cysG1 (A6TD45), cysG2 (A6TF07)
- Mannheimia succiniciproducens (strain KCTC 0769BP / MBEL55E): cysG (Q65T49)
- Methylobacillus flagellatus (strain ATCC 51484 / DSM 6875 / VKM B-1610 / KT): cysG (Q1H3L5)
- Methylococcus capsulatus (strain ATCC 33009 / NCIMB 11132 / Bath): cysG (Q606C9)
- Neisseria meningitidis serogroup A / serotype 4A (strain DSM 15465 / Z2491): cysG (P57001)
- Neisseria meningitidis serogroup B (strain ATCC BAA-335 / MC58): cysG (P95370)
- Neisseria meningitidis serogroup C (strain 053442): cysG (A9LZ77)
- Neisseria meningitidis serogroup C / serotype 2a (strain ATCC 700532 / DSM 15464 / FAM18): cysG (A1KU10)
- Nitratidesulfovibrio vulgaris (strain ATCC 29579 / DSM 644 / CCUG 34227 / NCIMB 8303 / VKM B-1760 / Hildenborough) (Desulfovibrio vulgaris): cbiKc (Q72CB8), cbiKp (Q72EC8)
- Nitrosococcus oceani (strain ATCC 19707 / BCRC 17464 / JCM 30415 / NCIMB 11848 / C-107): cysG (Q3JCS0)
- Nitrosomonas europaea (strain ATCC 19718 / CIP 103999 / KCTC 2705 / NBRC 14298): cysG (Q820Q4)
- Nitrosomonas eutropha (strain DSM 101675 / C91 / Nm57): cysG (Q0AHC1)
- Nitrosospira multiformis (strain ATCC 25196 / NCIMB 11849 / C 71): cysG (Q2Y6L7)
- Pectobacterium atrosepticum (strain SCRI 1043 / ATCC BAA-672) (Erwinia carotovora subsp. atroseptica): cysG1 (Q6D1A4), cysG2 (Q6CZS0)
- Photobacterium profundum (strain SS9): cysG (Q6LM67)
- Photorhabdus laumondii subsp. laumondii (strain DSM 15139 / CIP 105565 / TT01) (Photorhabdus luminescens subsp. laumondii): cysG (Q7N8L2)
- Priestia megaterium (Bacillus megaterium): sirB (P61817)
- Pseudoalteromonas atlantica (strain T6c / ATCC BAA-1087): cysG (Q15YU1)
- Pseudoalteromonas translucida (strain TAC 125): cysG (Q3ILQ9)
- Pseudomonas aeruginosa (strain ATCC 15692 / DSM 22644 / CIP 104116 / JCM 14847 / LMG 12228 / 1C / PRS 101 / PAO1): cysG (Q9I0M7)
- Pseudomonas aeruginosa (strain LESB58): cysG (B7UW11)
- Pseudomonas aeruginosa (strain UCBPP-PA14): cysG (Q02NA3)
- Pseudomonas entomophila (strain DSM 28517 / CCUG 61470 / CECT 7985 / L48): cysG (Q1IBC9)
- Pseudomonas fluorescens (strain ATCC BAA-477 / NRRL B-23932 / Pf-5): cysG (Q4K9V8)
- Pseudomonas fluorescens (strain Pf0-1): cysG (Q3KA85)
- Pseudomonas fluorescens (strain SBW25): cysG (C3JY53)
- Pseudomonas paraeruginosa (strain DSM 24068 / PA7) (Pseudomonas aeruginosa (strain PA7)): cysG (A6V4H6)
- Pseudomonas putida (strain ATCC 47054 / DSM 6125 / CFBP 8728 / NCIMB 11950 / KT2440): cysG (Q88FT3)
- Pseudomonas putida (strain ATCC 700007 / DSM 6899 / JCM 31910 / BCRC 17059 / LMG 24140 / F1): cysG (A5W1H7)
- Pseudomonas putida (strain W619): cysG (B1JBD9)
- Pseudomonas savastanoi pv. phaseolicola (strain 1448A / Race 6) (Pseudomonas syringae pv. phaseolicola (strain 1448A / Race 6)): cysG (Q48H75)
- Pseudomonas syringae pv. syringae (strain B728a): cysG (Q4ZRL6)
- Pseudomonas syringae pv. tomato (strain ATCC BAA-871 / DC3000): cysG (Q87ZT0)
- Psychrobacter arcticus (strain DSM 17307 / VKM B-2377 / 273-4): cysG (Q4FSU1)
- Psychrobacter cryohalolentis (strain ATCC BAA-1226 / DSM 17306 / VKM B-2378 / K5): cysG (Q1QAX7)
- Psychrobacter sp. (strain PRwf-1): cysG (A5WEG6)
- Psychromonas ingrahamii (strain DSM 17664 / CCUG 51855 / 37): cysG (A1SRP9)
- Ruminiclostridium josui (Clostridium josui): hemA (Q59292)
- Ruthia magnifica subsp. Calyptogena magnifica: cysG (A1AVU5)
- Saccharomyces cerevisiae (strain ATCC 204508 / S288c) (Baker's yeast): MET8 (P15807)
- Saccharophagus degradans (strain 2-40 / ATCC 43961 / DSM 17024): cysG (Q21K21)
- Salmonella agona (strain SL483): cysG (B5F8J0)
- Salmonella arizonae (strain ATCC BAA-731 / CDC346-86 / RSK2980): cysG (A9MME5)
- Salmonella choleraesuis (strain SC-B67): cysG (Q57IZ5)
- Salmonella dublin (strain CT_02021853): cysG (B5FJQ1)
- Salmonella enteritidis PT4 (strain P125109): cysG (B5R2C7)
- Salmonella gallinarum (strain 287/91 / NCTC 13346): cysG (B5R7N6)
- Salmonella heidelberg (strain SL476): cysG (B4TKQ4)
- Salmonella newport (strain SL254): cysG (B4SVI1)
- Salmonella paratyphi A (strain AKU_12601): cysG (B5BH22)
- Salmonella paratyphi A (strain ATCC 9150 / SARB42): cysG (Q5PLV8)
- Salmonella paratyphi B (strain ATCC BAA-1250 / SPB7): cysG (A9MT45)
- Salmonella paratyphi C (strain RKS4594): cysG (C0Q0F3)
- Salmonella schwarzengrund (strain CVM19633): cysG (B4TY38)
- Salmonella typhi: cysG (Q8Z201)
- Salmonella typhimurium (strain LT2 / SGSC1412 / ATCC 700720): cysG (P25924)
- Schizosaccharomyces pombe (strain 972 / ATCC 24843) (Fission yeast): met8 (O14172)
- Serratia proteamaculans (strain 568): cysG1 (A8G9Y3), cysG2 (A8GKQ1)
- Shigella boydii serotype 18 (strain CDC 3083-94 / BS512): cysG (B2U3H4)
- Shigella boydii serotype 4 (strain Sb227): cysG (Q31VS0)
- Shigella dysenteriae serotype 1 (strain Sd197): cysG (Q32AZ8)
- Shigella flexneri: cysG (Q83JB3)
- Shigella flexneri serotype 5b (strain 8401): cysG (Q0SZU8)
- Shigella sonnei (strain Ss046): cysG (Q3YWQ3)
- Sodalis glossinidius (strain morsitans): cysG (Q2NVN0)
- Stutzerimonas stutzeri (strain A1501) (Pseudomonas stutzeri): cysG (A4VLU6)
- Thioalkalivibrio sulfidiphilus (strain HL-EbGR7): cysG (B8GUD3)
- Thiobacillus denitrificans (strain ATCC 25259 / T1): cysG (Q3SG32)
- Tolumonas auensis (strain DSM 9187 / NBRC 110442 / TA 4): cysG (C4LAG5)
- Vesicomyosocius okutanii subsp. Calyptogena okutanii (strain HA): cysG (A5CXE4)
- Xylella fastidiosa (strain 9a5c): cysG (Q9PF46)
- Xylella fastidiosa (strain M12): cysG (B0U4X0)
- Xylella fastidiosa (strain M23): cysG (B2I985)
- Xylella fastidiosa (strain Temecula1 / ATCC 700964): cysG (Q87AI5)
- Yersinia enterocolitica serotype O:8 / biotype 1B (strain NCTC 13174 / 8081): cysG1 (A1JJS8), cysG2 (A1JSB7)
- Yersinia pestis: cysG (Q74Y23)
- Yersinia pestis (strain Pestoides F): cysG1 (A4TGU8), cysG2 (A4TPZ1)
- Yersinia pestis bv. Antiqua (strain Antiqua): cysG (Q1C2P9)
- Yersinia pestis bv. Antiqua (strain Nepal516): cysG1 (Q1CLS2), cysG2 (Q1CCP6)
- Yersinia pseudotuberculosis serotype I (strain IP32953): cysG1 (Q66EC9), cysG2 (Q664M6)
- Yersinia pseudotuberculosis serotype O:1b (strain IP 31758): cysG1 (A7FLY4), cysG2 (A7FNS9)
- Zymomonas mobilis subsp. mobilis (strain ATCC 31821 / ZM4 / CP4): cysG (Q5NRM4)

This is EC 4.99.1.4, sirohydrochlorin ferrochelatase.
Class: Lyases (EC 4.-.-.-) > Other lyases (EC 4.99.-.-) > Other lyases (EC 4.99.1.-)
Comments:
- This enzyme catalyzes the third of three steps leading to the formation of siroheme from uroporphyrinogen III.
- The first step involves the donation of two S-adenosyl-L-methionine-derived methyl groups to carbons 2 and 7 of uroporphyrinogen III to form precorrin-2 (EC 2.1.1.107) and the second step involves an NAD(+)-dependent dehydrogenation to form sirohydrochlorin from precorrin-2 (EC 1.3.1.76).
- In Saccharomyces cerevisiae, the last two steps are carried out by a single bifunctional enzyme, Met8p.
- In some bacteria, steps 1-3 are catalyzed by a single multifunctional protein called CysG, whereas in Bacillus megaterium, three separate enzymes carry out each of the steps, with SirB being responsible for the above reaction.
